Relations of Homo sapiens PUS7 in HumanCyc, through Pathway Commons
Pathway Commons derived these pairs by rule from the database's reactions. Any PMIDs belong to those reactions, and may not test the pair.

PUS7 catalyses a step that follows the step catalysed by ADPRM; NUDT5; NUDT9; RBKS; TRPM2; TYMP [PMID 7284378]; UCKL1; UPP1 [PMID 9850074]; UPP2 [PMID 12849978].
PUS7 controls consumption of D-ribofuranose 5-phosphate(2-); uracil.
PUS7 controls production of pseudouridine 5'-phosphate(2-).